Pathway: Cofactor biosynthesis
Organism: Methanococcus vannielii (strain ATCC 35089 / DSM 1224 / JCM 13029 / OCM 148 / SB)

Class: Cofactor biosynthesis

Member: Iron-guanylylpyridinol cofactor biosynthesis protein HcgF, gene hcgF (Mevan_0254), UniProt A6UNU1, EC 2.3.1.-
  guanylylpyridinol-AMP + L-cysteinyl-[protein] => S-guanylylpyridinol-L-cysteinyl-[protein] + AMP + H(+) [RHEA:85899]
  Function: Acyltransferase involved in the biosynthesis of the iron-guanylylpyridinol (FeGP) cofactor used by [Fe]-hydrogenase. It catalyzes the transesterification of guanylylpyridinol-AMP produced by HcgE to afford a Cys(HcgF)-S-guanylylpyridinol thioester.
  Evidence for the pathway: by sequence model
